Adenovirus VA RNA inhibition of both the Interferon/PKR pathway
Conditionally Replicating Adenoviruses for Cancer Treatment. Youssef Jounaidi, et al. Curr Cancer Drug Targets. ;7(3):285-301. PMC3354698, F5

Adenovirus VA RNA inhibition of both the Interferon/PKR pathway. VA RNAs (with imperfect-stemloop secondary structure) inhibit IFN-induced PKR signaling leading to downstream eIF2α phosphorylation and ultimate protein translation inhibition. Ras signaling via MEK and its substrate ERK may also inhibit IFN-induced PKR activation by preventing PKR phosphorylation. Additionally, VA RNAs may also be processed into siRNAs and inhibit the functionality of the host cell’s Dicer/RISC RNAi pathway, thus blocking degradation of short viral dsRNAs as well as the cell’s endogenous miRNA/siRNA synthesis pathway.
